iECD_1391: Cofactor and Prosthetic Group Biosynthesis (part 1 of 2)
Organism: Escherichia coli BL21(DE3)
226 reactions and 178 genes.

- Apoprotein + Coenzyme A → Acyl carrier protein + H+ + Adenosine 3',5'-bisphosphate in the cytosol. Acyl-carrier protein synthase (EC 2.7.8.7), encoded by acpT [ECD_03324] or acpS [ECD_02457]. MetaNetX MNXR95403.
- Chorismate + L-Glutamine → 4-amino-4-deoxychorismate + L-Glutamate in the cytosol. 4-amino-4-deoxychorismate synthase (EC 2.6.1.85), encoded by pabA [ECD_03211] and pabB [ECD_01782]. Rhea 11672, 11675; KEGG R01716; MetaNetX MNXR95440.
- 4-amino-4-deoxychorismate → 4-Aminobenzoate + H+ + Pyruvate in the cytosol. 4-aminobenzoate synthase (EC 4.1.3.38), encoded by pabC [ECD_01092]. Rhea 16201, 16203; KEGG R05553; MetaNetX MNXR95436.
- 4-Aminobenzoate + 6-hydroxymethyl-dihydropterin pyrophosphate → Dihydropteroate + Diphosphate in the cytosol. Dihydropteroate synthase (EC 2.5.1.15), encoded by folP [ECD_03042]. Rhea 19950, 19949; KEGG R03067; MetaNetX MNXR140085.
- ATP + Dihydropteroate + L-Glutamate → ADP + 7,8-Dihydrofolate + H+ + Phosphate in the cytosol. Dihydrofolate synthase (EC 6.3.2.12, 6.3.2.17), encoded by folC [ECD_02240]. Rhea 23585, 23587; KEGG R02237; MetaNetX MNXR140043.
- 7,8-Dihydrofolate + H+ + Nicotinamide adenine dinucleotide phosphate - reduced ⇌ Nicotinamide adenine dinucleotide phosphate + 5,6,7,8-Tetrahydrofolate in the cytosol. Dihydrofolate reductase (EC 1.5.1.3), encoded by ydgB [ECD_01575] or folA [ECD_00052]. Rhea 15010, 15009; KEGG R00939; MetaNetX MNXR97401.
- Glyceraldehyde 3-phosphate + H+ + Pyruvate → CO2 + 1-deoxy-D-xylulose 5-phosphate in the cytosol. 1-deoxy-D-xylulose 5-phosphate synthase (EC 2.2.1.7), encoded by dxs [ECD_00368]. Rhea 12605, 12607; KEGG R05636; MetaNetX MNXR97831.
- 1-deoxy-D-xylulose 5-phosphate + H+ + Nicotinamide adenine dinucleotide phosphate - reduced → 2-C-methyl-D-erythritol 4-phosphate + Nicotinamide adenine dinucleotide phosphate in the cytosol. 1-deoxy-D-xylulose reductoisomerase (EC 1.1.1.267), encoded by ispC [ECD_00171]. Rhea 13720, 13717; KEGG R05688; MetaNetX MNXR97830.
- 2-C-methyl-D-erythritol 4-phosphate + CTP + H+ → 4-(cytidine 5'-diphospho)-2-C-methyl-D-erythritol + Diphosphate in the cytosol. 2-C-methyl-D-erythritol 4-phosphate cytidylyltransferase (EC 2.7.7.60), encoded by ispD [ECD_02597]. Rhea 13430, 13429; KEGG R05633; MetaNetX MNXR96807.
- 4-(cytidine 5'-diphospho)-2-C-methyl-D-erythritol + ATP → 2-phospho-4-(cytidine 5'-diphospho)-2-C-methyl-D-erythritol + ADP + H+ in the cytosol. 4-(cytidine 5'-diphospho)-2-C-methyl-D-erythritol kinase (EC 2.7.1.148), encoded by ispE [ECD_01183]. Rhea 18437, 18440; KEGG R05634; MetaNetX MNXR96558.
- 2-phospho-4-(cytidine 5'-diphospho)-2-C-methyl-D-erythritol → 2-C-methyl-D-erythritol 2,4-cyclodiphosphate + CMP in the cytosol. 2-C-methyl-D-erythritol 2,4-cyclodiphosphate synthase (EC 4.6.1.12), encoded by ispF [ECD_02596]. Rhea 23864, 23867; KEGG R05637; MetaNetX MNXR101424.
- 2-C-methyl-D-erythritol 2,4-cyclodiphosphate + 2 Flavodoxin reduced + H+ → 2 Flavodoxin semi oxidized + 1-hydroxy-2-methyl-2-(E)-butenyl 4-diphosphate + H2O in the cytosol. 2C-methyl-D-erythritol 2,4 cyclodiphosphate dehydratase, encoded by (fldB [ECD_02727] and ispG [ECD_02407]) or (fldA [ECD_00641] and ispG [ECD_02407]). MetaNetX MNXR101450.
- 1-hydroxy-2-methyl-2-(E)-butenyl 4-diphosphate + H+ + Nicotinamide adenine dinucleotide - reduced → Dimethylallyl diphosphate + H2O + Nicotinamide adenine dinucleotide in the cytosol. 1-hydroxy-2-methyl-2-(E)-butenyl 4-diphosphate reductase (dmpp) (EC 1.17.1.2), encoded by ispH [ECD_00033]. MetaNetX MNXR97524.
- Dimethylallyl diphosphate + Isopentenyl diphosphate → Geranyl diphosphate + Diphosphate in the cytosol. Dimethylallyltranstransferase (EC 2.5.1.1), encoded by ispA [ECD_00369]. Rhea 22410, 22409; KEGG R01658; MetaNetX MNXR97512.
- Geranyl diphosphate + Isopentenyl diphosphate → Farnesyl diphosphate + Diphosphate in the cytosol. Geranyltranstransferase (EC 2.5.1.10), encoded by ispA [ECD_00369]. Rhea 19361, 19364; KEGG R02003; MetaNetX MNXR99634.
- Farnesyl diphosphate + H2O + Protoheme → Heme O + Diphosphate in the cytosol. Heme O synthase (EC 2.5.1.-), encoded by cyoE [ECD_00379]. Rhea 28073, 28070; KEGG R07411; MetaNetX MNXR100596.
- Farnesyl diphosphate + 5 Isopentenyl diphosphate → All-trans-Octaprenyl diphosphate + 5 Diphosphate in the cytosol. Octaprenyl pyrophosphate synthase (EC 2.5.1.90), encoded by ispB [ECD_03052]. Rhea 27801, 27799; KEGG R09248; MetaNetX MNXR102153.
- 1,4-Dihydroxy-2-naphthoate + H+ + All-trans-Octaprenyl diphosphate → 2-Demethylmenaquinol 8 + CO2 + Diphosphate in the cytosol. 1,4-dihydroxy-2-naphthoate octaprenyltransferase (EC 2.5.1.74), encoded by menA [ECD_03815]. Rhea 30101, 30100; MetaNetX MNXR97408.
- 2-Demethylmenaquinol 8 + S-Adenosyl-L-methionine → S-Adenosyl-L-homocysteine + H+ + Menaquinol 8 in the cytosol. S-adenosylmethione:2-demthylmenaquinole methyltransferase (menaquinone 8) (EC 2.1.1.163), encoded by ubiE [ECD_03726]. Rhea 30064, 30063; MetaNetX MNXR95819.
- 4-Hydroxybenzoate + All-trans-Octaprenyl diphosphate → 3-Octaprenyl-4-hydroxybenzoate + Diphosphate in the cytosol. Hydroxybenzoate octaprenyltransferase (EC 2.5.1.39), encoded by ubiA [ECD_03912]. Rhea 27783, 27785; KEGG R05615; MetaNetX MNXR100566.
- 3-Octaprenyl-4-hydroxybenzoate + H+ → 2-Octaprenylphenol + CO2 in the cytosol. Octaprenyl-hydroxybenzoate decarboxylase (EC 4.1.1.98), encoded by ubiD [ECD_03734] and ubiX [ECD_02236]. Rhea 27778, 27780; KEGG R04986; MetaNetX MNXR102201.
- 2-Octaprenylphenol + 0.5 O2 → 2-Octaprenyl-6-hydroxyphenol in the cytosol. 2-Octaprenylphenol hydroxylase, encoded by ubiB [ECD_03728]. MetaNetX MNXR102203.
- 2-Octaprenyl-6-hydroxyphenol + S-Adenosyl-L-methionine → 2-Octaprenyl-6-methoxyphenol + S-Adenosyl-L-homocysteine + H+ in the cytosol. 2-octaprenyl-6-hydroxyphenol methylase (EC 2.1.1.222), encoded by ubiG [ECD_02158]. Rhea 27772, 27773; KEGG R04988; MetaNetX MNXR102170.
- 2-Octaprenyl-6-methoxyphenol + 0.5 O2 → 2-Octaprenyl-6-methoxy-1,4-benzoquinol in the cytosol. 2-octaprenyl-6-methoxyphenol hydroxylase, encoded by ubiH [ECD_02739]. MetaNetX MNXR138671.
- 2-Octaprenyl-6-methoxy-1,4-benzoquinol + S-Adenosyl-L-methionine → 2-Octaprenyl-3-methyl-6-methoxy- 1,4-benzoquinol + S-Adenosyl-L-homocysteine + H+ in the cytosol. 2-Octaprenyl-6-methoxy-benzoquinol methylase (EC 2.1.1.201), encoded by ubiE [ECD_03726]. Rhea 27774, 27777; MetaNetX MNXR115030.
- 2-Octaprenyl-3-methyl-6-methoxy- 1,4-benzoquinol + 0.5 O2 → 2-Octaprenyl-3-methyl-5-hydroxy-6-methoxy-1,4-benzoquinol in the cytosol. 2-Octaprenyl-3-methyl-6-methoxy-1,4-benzoquinol hydroxylase, encoded by ubiF [ECD_00630]. MetaNetX MNXR138669.
- 2-Octaprenyl-3-methyl-5-hydroxy-6-methoxy-1,4-benzoquinol + S-Adenosyl-L-methionine → S-Adenosyl-L-homocysteine + H+ + Ubiquinol-8 in the cytosol. 3-Dimethylubiquinonol 3-methyltransferase (EC 2.1.1.64), encoded by ubiG [ECD_02158]. Rhea 28682, 28680; MetaNetX MNXR97527.
- 2-Octaprenyl-3-methyl-6-methoxy- 1,4-benzoquinol + 2 ATP + 3 H2O + Nicotinamide adenine dinucleotide → 2-Octaprenyl-3-methyl-5-hydroxy-6-methoxy-1,4-benzoquinol + 2 ADP + 3 H+ + Nicotinamide adenine dinucleotide - reduced + 2 Phosphate in the cytosol. 2-Octaprenyl-3-methyl-6-methoxy-1,4-benzoquinol hydroxylase (anaerobic), no gene assigned. MetaNetX MNXR138670.
- 2-Octaprenyl-6-methoxyphenol + 2 ATP + 3 H2O + Nicotinamide adenine dinucleotide → 2-Octaprenyl-6-methoxy-1,4-benzoquinol + 2 ADP + 3 H+ + Nicotinamide adenine dinucleotide - reduced + 2 Phosphate in the cytosol. 2-octaprenyl-6-methoxyphenol hydroxylase (anaerobic), no gene assigned. MetaNetX MNXR138672.
- 2-Octaprenylphenol + 2 ATP + 3 H2O + Nicotinamide adenine dinucleotide → 2-Octaprenyl-6-hydroxyphenol + 2 ADP + 3 H+ + Nicotinamide adenine dinucleotide - reduced + 2 Phosphate in the cytosol. 2-Octaprenylphenol hydroxylase (anaerobic), no gene assigned. MetaNetX MNXR102204.
- Farnesyl diphosphate + 8 Isopentenyl diphosphate → 8 Diphosphate + Undecaprenyl diphosphate in the cytosol. Undecaprenyl diphosphate synthase (EC 2.5.1.31), encoded by uppS [ECD_00172]. MetaNetX MNXR105043.
- Isopentenyl diphosphate ⇌ Dimethylallyl diphosphate in the cytosol. Isopentenyl-diphosphate D-isomerase (EC 5.3.3.2), encoded by idi [ECD_02721]. Rhea 23286, 23287; KEGG R01123; MetaNetX MNXR100796.
- 1-hydroxy-2-methyl-2-(E)-butenyl 4-diphosphate + H+ + Nicotinamide adenine dinucleotide - reduced → H2O + Isopentenyl diphosphate + Nicotinamide adenine dinucleotide in the cytosol. 1-hydroxy-2-methyl-2-(E)-butenyl 4-diphosphate reductase (ipdp) (EC 1.17.1.2), encoded by ispH [ECD_00033]. MetaNetX MNXR100874.
- 2-C-methyl-D-erythritol 2,4-cyclodiphosphate + Nicotinamide adenine dinucleotide - reduced → 1-hydroxy-2-methyl-2-(E)-butenyl 4-diphosphate + H2O + Nicotinamide adenine dinucleotide in the cytosol. 2C-methyl-D-erythritol 2,4 cyclodiphosphate dehydratase, encoded by ispG [ECD_02407]. MetaNetX MNXR101448.
- 1-deoxy-D-xylulose 5-phosphate + Nicotinamide adenine dinucleotide + O-Phospho-4-hydroxy-L-threonine → CO2 + 2 H2O + H+ + Nicotinamide adenine dinucleotide - reduced + Pyridoxine 5'-phosphate + Phosphate in the cytosol. Pyridoxine 5'-phosphate synthase, encoded by pdxA [ECD_00056] and pdxJ [ECD_02458]. MetaNetX MNXR102439.
- Nicotinamide adenine dinucleotide + Pyridoxine 5'-phosphate → H+ + Nicotinamide adenine dinucleotide - reduced + Pyridoxal 5'-phosphate in the cytosol. Pyridoxine 5'-phosphate oxidase (anaerboic, no gene assigned. MetaNetX MNXR102437.
- D-Alanine + Pyridoxal 5'-phosphate → Pyridoxamine 5'-phosphate + Pyruvate in the cytosol. D-alanine transaminase, encoded by glyA [ECD_02443] or ltaE [ECD_00875]. Rhea 28565, 28562; KEGG R01147; MetaNetX MNXR95697.
- H2O + Pyridoxamine 5'-phosphate → Phosphate + Pyridoxamine in the cytosol. Hypothetical enyme (EC 3.1.3.74), no gene assigned. Rhea 25135, 25138; KEGG R02494; MetaNetX MNXR100763.
- ATP + Pyridoxamine → ADP + H+ + Pyridoxamine 5'-phosphate in the cytosol. Pyridoxamine kinase (EC 2.7.1.35), encoded by pdxK [ECD_02318]. Rhea 25104, 25106; KEGG R02493; MetaNetX MNXR103357.
- H2O + O2 + Pyridoxamine 5'-phosphate → Hydrogen peroxide + Ammonium + Pyridoxal 5'-phosphate in the cytosol. Pyridoxamine 5'-phosphate oxidase (EC 1.4.3.5), encoded by pdxH [ECD_01608]. Rhea 15818, 15819; KEGG R00277; MetaNetX MNXR103355.
- L-Alanine + Pyridoxal 5'-phosphate → Pyridoxamine 5'-phosphate + Pyruvate in the cytosol. Alanine transaminase, encoded by ltaE [ECD_00875] or glyA [ECD_02443]. Rhea 30025, 30026; MetaNetX MNXR95699.
- H2O + Pyridoxal 5'-phosphate → Phosphate + Pyridoxal in the cytosol. Pyridoxal 5-phosphate phosphatase (EC 3.1.3.74), encoded by cof [ECD_00398] or yigL [ECD_03705]. Rhea 20536, 20535; KEGG R00173; MetaNetX MNXR103368.
- ATP + Pyridoxal → ADP + H+ + Pyridoxal 5'-phosphate in the cytosol. Pyridoxal kinase (EC 2.7.1.35), encoded by pdxY [ECD_01606] or pdxK [ECD_02318]. Rhea 10225, 10227; KEGG R00174; MetaNetX MNXR103361.
- O2 + Pyridoxine 5'-phosphate → Hydrogen peroxide + Pyridoxal 5'-phosphate in the cytosol. Pyridoxine 5'-phosphate oxidase (EC 1.4.3.5), encoded by pdxH [ECD_01608]. Rhea 15151, 15149; KEGG R00278; MetaNetX MNXR102438.
- H2O + Pyridoxine 5'-phosphate → Phosphate + Pyridoxine in the cytosol. Pyridoxine 5-phosphate phosphatase (EC 3.1.3.74), no gene assigned. Rhea 25114, 25113; KEGG R01911; MetaNetX MNXR102440.
- ATP + Pyridoxine → ADP + H+ + Pyridoxine 5'-phosphate in the cytosol. Pyridoxine kinase (EC 2.7.1.35), encoded by pdxK [ECD_02318]. Rhea 25111, 25110; KEGG R01909; MetaNetX MNXR103362.
- ATP + Dehydroglycine + 1-deoxy-D-xylulose 5-phosphate + H+ + IscS with bound sulfur + Nicotinamide adenine dinucleotide phosphate - reduced → 4-Methyl-5-(2-phosphoethyl)-thiazole + AMP + CO2 + 2 H2O + IscS sulfur acceptor protein + Nicotinamide adenine dinucleotide phosphate + Diphosphate in the cytosol. Thiazole phosphate synthesis, encoded by iscS [ECD_02422] and thiF [ECD_03869] and thiH [ECD_03866] and thiI [ECD_00371] and thiS [ECD_03868]. MetaNetX MNXR104861.
- 2-Methyl-4-amino-5-hydroxymethylpyrimidine diphosphate + 4-Methyl-5-(2-phosphoethyl)-thiazole + H+ → Diphosphate + Thiamin monophosphate in the cytosol. Thiamine-phosphate diphosphorylase (EC 2.5.1.3), encoded by thiE [ECD_03870]. Rhea 22328, 22329; KEGG R03223; MetaNetX MNXR104908.
- ATP + Thiamin monophosphate → ADP + Thiamine diphosphate in the cytosol. Thiamine-phosphate kinase (EC 2.7.4.16), encoded by thiL [ECD_00365]. Rhea 15913, 15916; KEGG R00617; MetaNetX MNXR104907.
- H2O + Thiamine diphosphate → H+ + Phosphate + Thiamin monophosphate in the cytosol. Thiamin pyrophosphatase (EC 3.6.1.-, 3.6.1.15), encoded by ymfB [ECD_01132]. Rhea 27998, 28000; KEGG R00615; MetaNetX MNXR104756.
- ADP + H+ + Thiamine diphosphate → Adenosine thiamine triphosphate + Phosphate in the cytosol. ThDP adenylyl transferase (EC 2.7.7), no gene assigned. Rhea 35246, 35244; MetaNetX MNXR105006.
- L-Cysteine + IscS sulfur acceptor protein → L-Alanine + IscS with bound sulfur in the cytosol. ISC Cysteine desulfuration, encoded by iscS [ECD_02422]. MetaNetX MNXR100790.
- L-Alanine + Pimeloyl-[acyl-carrier protein] → 8-Amino-7-oxononanoate + Acyl carrier protein + CO2 in the cytosol. 8-amino-7-oxononanoate synthase (EC 2.3.1.47), encoded by bioF [ECD_00743]. KEGG R10124; MetaNetX MNXR95855.
- 8-Amino-7-oxononanoate + S-Adenosyl-L-methionine ⇌ S-Adenosyl-4-methylthio-2-oxobutanoate + 7,8-Diaminononanoate in the cytosol. Adenosylmethionine-8-amino-7-oxononanoate transaminase (EC 2.6.1.62), encoded by bioA [ECD_00741]. Rhea 16863, 16861; KEGG R03231; MetaNetX MNXR95806.
- ATP + CO2 + 7,8-Diaminononanoate → ADP + Dethiobiotin + 3 H+ + Phosphate in the cytosol. Dethiobiotin synthase (EC 6.3.3.3), encoded by bioD [ECD_00745]. Rhea 15807, 15808; KEGG R03182; MetaNetX MNXR97180.
- [2Fe-2S] iron-sulfur cluster + S-Adenosyl-L-methionine + Dethiobiotin → [2Fe-1S] desulfurated iron-sulfur cluster + Biotin + 5'-Deoxyadenosine + H+ + L-Methionine in the cytosol. Biotin synthase, encoded by bioB [ECD_00742]. MetaNetX MNXR96344.
- [2Fe-1S] desulfurated iron-sulfur cluster + IscS with bound sulfur + IscU scaffold protein → 4 H+ + IscS sulfur acceptor protein + IscU with bound [2Fe-2S] cluster in the cytosol. ISC [2Fe-2S] regeneration, encoded by iscS [ECD_02422] and iscU [ECD_02421]. MetaNetX MNXR100766.
- Flavin adenine dinucleotide reduced + 2 Fe2+ + 2 IscS with bound sulfur + IscU with bound [2Fe-2S] cluster → Flavin adenine dinucleotide oxidized + 6 H+ + 2 IscS sulfur acceptor protein + IscU with two bound [2Fe-2S] clusters in the cytosol. ISC [2Fe-2S] Synthesis II, encoded by cyaY [ECD_03682] and iscS [ECD_02422] and iscU [ECD_02421]. MetaNetX MNXR100768.
- Flavin adenine dinucleotide reduced + 2 H+ + IscU with two bound [2Fe-2S] clusters → Flavin adenine dinucleotide oxidized + IscU with bound [4Fe-4S] cluster in the cytosol. ISC [4Fe-4S] Reduction, encoded by iscU [ECD_02421]. MetaNetX MNXR100770.
- 4 H+ + IscU with bound [4Fe-4S] cluster → [4Fe-4S] iron-sulfur cluster + IscU scaffold protein in the cytosol. ISC [4Fe-4S] Transfer, encoded by iscA [ECD_02420] and iscU [ECD_02421]. MetaNetX MNXR100771.
- 2 [4Fe-4S] iron-sulfur cluster + 2 H+ + 2 Nitric oxide → 2 [3Fe-4S] damaged iron-sulfur cluster + 2 Iron (Fe3+) + H2O + Nitrous oxide in the cytosol. Iron-sulfur cluster damage (nitrous oxide, spontaneous), spontaneous (no gene). MetaNetX MNXR99586.
- [3Fe-4S] damaged iron-sulfur cluster + Fe2+ → [4Fe-4S] iron-sulfur cluster in the cytosol. Iron-sulfur cluster repair, encoded by ytfE [ECD_04081]. MetaNetX MNXR99587.
- 2 [4Fe-4S] iron-sulfur cluster + Hydrogen peroxide + 2 H+ → 2 [3Fe-4S] damaged iron-sulfur cluster + 2 Iron (Fe3+) + 2 H2O in the cytosol. Iron-sulfur cluster damage (peroxide, spontaneous), spontaneous (no gene). MetaNetX MNXR99585.
- Flavin adenine dinucleotide reduced + 2 Iron (Fe3+) → Flavin adenine dinucleotide oxidized + 2 Fe2+ + 2 H+ in the cytosol. Fe(III) reduction, encoded by fre [ECD_03735]. Rhea 30155, 30157; MetaNetX MNXR99524.
- Fe2+ + Protoporphyrin → 2 H+ + Protoheme in the cytosol. Ferrochelatase (EC 4.99.1.1), encoded by hemH [ECD_00426]. Rhea 22585, 22586; KEGG R00310; MetaNetX MNXR99471.
- Flavin adenine dinucleotide reduced + 2 Fe2+ + 2 IscS with bound sulfur + IscU scaffold protein → Flavin adenine dinucleotide oxidized + 6 H+ + 2 IscS sulfur acceptor protein + IscU with bound [2Fe-2S] cluster in the cytosol. ISC [2Fe-2S] Synthesis, encoded by cyaY [ECD_03682] and iscS [ECD_02422] and iscU [ECD_02421]. MetaNetX MNXR100767.
- 4 H+ + IscU with bound [2Fe-2S] cluster → [2Fe-2S] iron-sulfur cluster + IscU scaffold protein in the cytosol. ISC [2Fe-2S] Transfer, encoded by iscA [ECD_02420] and iscU [ECD_02421]. MetaNetX MNXR100769.
- ATP + Flavin adenine dinucleotide reduced + 2 Fe2+ + H2O + SufBCD scaffold complex + 2 SufSE with bound sulfur → ADP + Flavin adenine dinucleotide oxidized + 7 H+ + Phosphate + SufBCD with bound [2Fe-2S] cluster + 2 SufSE sulfur acceptor complex in the cytosol. SUF [2Fe-2S] Synthesis, encoded by cyaY [ECD_03682] and sufAB [ECD_01652] and sufC [ECD_01651] and sufD [ECD_01650] and sufE [ECD_01648] and sufS [ECD_01649]. MetaNetX MNXR104150.
- ATP + Flavin adenine dinucleotide reduced + 2 Fe2+ + H2O + SufBCD with bound [2Fe-2S] cluster + 2 SufSE with bound sulfur → ADP + Flavin adenine dinucleotide oxidized + 7 H+ + Phosphate + SufBCD with two bound [2Fe-2S] clusters + 2 SufSE sulfur acceptor complex in the cytosol. SUF [2Fe-2S] Synthesis II, encoded by cyaY [ECD_03682] and sufAB [ECD_01652] and sufC [ECD_01651] and sufD [ECD_01650] and sufE [ECD_01648] and sufS [ECD_01649]. MetaNetX MNXR104151.
- Flavin adenine dinucleotide reduced + 2 H+ + SufBCD with two bound [2Fe-2S] clusters → Flavin adenine dinucleotide oxidized + SufBCD with bound [4Fe-4S] cluster in the cytosol. SUF [4Fe-4S] Reduction, encoded by sufAB [ECD_01652] and sufC [ECD_01651] and sufD [ECD_01650]. MetaNetX MNXR104171.
- L-Cysteine + SufSE sulfur acceptor complex → L-Alanine + SufSE with bound sulfur in the cytosol. SUF Cysteine desulfuration, encoded by sufE [ECD_01648] and sufS [ECD_01649]. MetaNetX MNXR104298.
- [2Fe-1S] desulfurated iron-sulfur cluster + ATP + H2O + SufBCD scaffold complex + SufSE with bound sulfur → ADP + 5 H+ + Phosphate + SufBCD with bound [2Fe-2S] cluster + SufSE sulfur acceptor complex in the cytosol. SUF [2Fe-2S] regeneration, encoded by sufAB [ECD_01652] and sufC [ECD_01651] and sufD [ECD_01650] and sufE [ECD_01648] and sufS [ECD_01649]. MetaNetX MNXR104149.
- Fe2+ + Sirohydrochlorin → 3 H+ + Siroheme in the cytosol. Sirohydrochlorin ferrochelatase (EC 4.99.1.4), encoded by cysG [ECD_03219]. Rhea 24360, 24361; KEGG R02864; MetaNetX MNXR104375.
- [4Fe-4S] iron-sulfur cluster + 2 S-Adenosyl-L-methionine + H+ + Nicotinamide adenine dinucleotide + Octanoate (protein bound) → [2Fe-2S] iron-sulfur cluster + 2 5'-Deoxyadenosine + 2 Fe2+ + Lipoate (protein bound) + 2 L-Methionine + Nicotinamide adenine dinucleotide - reduced in the cytosol. Lipoate synthase, encoded by lipA [ECD_00597]. MetaNetX MNXR101090.
- 5'-Deoxyadenosine + H2O → 5'-deoxyribose + Adenine in the cytosol. 5'-deoxyadenosine nuclosidase, encoded by pfs [ECD_00158]. Rhea 29862, 29860; MetaNetX MNXR95069.
- IscS with bound sulfur + MoaD Protein with bound AMP + Nicotinamide adenine dinucleotide - reduced → AMP + IscS sulfur acceptor protein + MoaD Protein with thiocarboxylate + Nicotinamide adenine dinucleotide in the cytosol. MoaD sulfuration (nadh, assumed), encoded by iscS [ECD_02422] and moaD [ECD_00751]. MetaNetX MNXR101682.
- Cyclic pyranopterin monophosphate + Copper + 2 MoaD Protein with thiocarboxylate → 5 H+ + 2 MoaD Protein with carboxylate + Molybdopterin in the cytosol. Molybdopterin synthase, encoded by moaD [ECD_00751] and moaE [ECD_00752]. MetaNetX MNXR143253.
- ATP + H+ + MoaD Protein with carboxylate → MoaD Protein with bound AMP + Diphosphate in the cytosol. Molybdopterin synthase sulfurylase, encoded by moeB [ECD_00793]. MetaNetX MNXR101736.
- ATP + H+ + Molybdopterin → Adenylated molybdopterin + Diphosphate in the cytosol. Molybdopterin adenylyltransferase (EC 2.7.7.75), encoded by mogA [ECD_00009]. Rhea 31333, 31334; KEGG R09726; MetaNetX MNXR101730.
- Molybdenum cofactor + Adenylated molybdopterin → AMP + Bis-molybdenum cofactor + Copper in the cytosol. Bis-molybdenum cofactor synthase, encoded by moeA [ECD_00794]. MetaNetX MNXR138144.
- Bis-molybdenum cofactor + GTP + H+ → Bis-molybdopterin mono-guanine dinucleotide + Diphosphate in the cytosol. Bis-molybdopterin guanine dinucleotide synthase (single GDP), encoded by mobA [ECD_03743] or (mobA [ECD_03743] and mobB [ECD_03742]). MetaNetX MNXR96315.
- Bis-molybdopterin mono-guanine dinucleotide + GTP + H+ → Bis-molybdopterin guanine dinucleotide + Diphosphate in the cytosol. Bis-molybdopterin guanine dinucleotide synthase, encoded by mobA [ECD_03743] or (mobA [ECD_03743] and mobB [ECD_03742]). MetaNetX MNXR96316.
- Adenylated molybdopterin + Tungsten binding cofactor → AMP + Tungsten bispterin cofactor + Copper in the cytosol. Tungsten bispterin cofactor synthase, encoded by moeA [ECD_00794]. MetaNetX MNXR138151.
- Tungsten bispterin cofactor + GTP + H+ → Tungsten bispterin cofactor mono-guanine dinucleotide + Diphosphate in the cytosol. Tungsten bispterin guanine dinucleotide synthase (single GDP), encoded by mobA [ECD_03743] or (mobA [ECD_03743] and mobB [ECD_03742]). MetaNetX MNXR96356.
- Tungsten bispterin cofactor mono-guanine dinucleotide + GTP + H+ → Tungsten bispterin cofactor guanine dinucleotide + Diphosphate in the cytosol. Tungsten bispterin guanine dinucleotide synthase, encoded by mobA [ECD_03743] or (mobA [ECD_03743] and mobB [ECD_03742]). MetaNetX MNXR96357.
- 2 H+ + Molybdate + Adenylated molybdopterin → AMP + Copper + H2O + Molybdenum cofactor in the cytosol. Molybdenum cofactor synthase, encoded by moeA [ECD_00794]. MetaNetX MNXR138626.
- CTP + H+ + Molybdenum cofactor → Molybdopterin cytosine dinucleotide + Diphosphate in the cytosol. Molybdopterin cytidine dinucleotide synthase, encoded by ygfJ [ECD_02710]. MetaNetX MNXR138625.
- GTP + H+ + Molybdenum cofactor → Molybdopterin guanine dinucleotide + Diphosphate in the cytosol. Molybdopterin guanine dinucleotide synthase, encoded by mobA [ECD_03743] or (mobA [ECD_03743] and mobB [ECD_03742]). MetaNetX MNXR138629.
- 2 H+ + Adenylated molybdopterin + Tungstate → AMP + Copper + H2O + Tungsten binding cofactor in the cytosol. Tungsten pterin cofactor synthase, encoded by moeA [ECD_00794]. MetaNetX MNXR138920.
- ATP + L-Cysteine + 1-deoxy-D-xylulose 5-phosphate + L-Tyrosine → 4-Hydroxy-benzyl alcohol + 4-Methyl-5-(2-phosphoethyl)-thiazole + L-Alanine + AMP + CO2 + H2O + H+ + Diphosphate in the cytosol. Thiazole phosphate synthesis, encoded by iscS [ECD_02422] and thiF [ECD_03869] and (thiH [ECD_03866] and thiG [ECD_03867]) and thiI [ECD_00371] and thiS [ECD_03868]. MetaNetX MNXR104858.
- ATP + L-Cysteine + L-Glutamate → ADP + Gamma-L-Glutamyl-L-cysteine + H+ + Phosphate in the cytosol. Gamma-glutamylcysteine synthetase (EC 6.3.2.2), encoded by gshA [ECD_02543]. Rhea 13285, 13287; KEGG R00894; MetaNetX MNXR100074.
- ATP + Gamma-L-Glutamyl-L-cysteine + Glycine → ADP + Reduced glutathione + H+ + Phosphate in the cytosol. Glutathione synthetase (EC 6.3.2.3), encoded by gshB [ECD_02777]. Rhea 13558, 13557; KEGG R00497; MetaNetX MNXR100450.
- Formaldehyde + Reduced glutathione ⇌ Hydroxymethylglutathione in the cytosol. Formaldehyde glutathione ligase (spontaneous) (EC 4.4.1.22), spontaneous (no gene). Rhea 22488, 22490; KEGG R06982; MetaNetX MNXR99239.
- Hydroxymethylglutathione + Nicotinamide adenine dinucleotide ⇌ S-Formylglutathione + H+ + Nicotinamide adenine dinucleotide - reduced in the cytosol. Formaldehyde dehydrogenase (EC 1.1.1.284), encoded by frmA [ECD_00310]. Rhea 19985, 19987; KEGG R06983; MetaNetX MNXR99237.
- S-Formylglutathione + H2O → Formate + Reduced glutathione + H+ in the cytosol. S-Formylglutathione hydralase (EC 3.1.2.12), encoded by yeiG [ECD_02083] or frmB [ECD_00309]. Rhea 14963, 14964; KEGG R00527; MetaNetX MNXR104357.
- Oxidized glutathione + H+ + Nicotinamide adenine dinucleotide phosphate - reduced ⇌ 2 Reduced glutathione + Nicotinamide adenine dinucleotide phosphate in the cytosol. Glutathione oxidoreductase (EC 1.8.1.7), encoded by gor [ECD_03349]. Rhea 11740, 11743; KEGG R00115; MetaNetX MNXR100098.
- ATP + L-Glutamate + TRNA (Glu) → AMP + L-Glutamyl-tRNA(Glu) + Diphosphate in the cytosol. Glutamyl-tRNA synthetase (EC 6.1.1.17, 6.1.1.24), encoded by gltX [ECD_02306]. KEGG R05578; MetaNetX MNXR100295.
- L-Glutamyl-tRNA(Glu) + H+ + Nicotinamide adenine dinucleotide phosphate - reduced → L-Glutamate 1-semialdehyde + Nicotinamide adenine dinucleotide phosphate + TRNA (Glu) in the cytosol. Glutamyl-tRNA reductase (EC 1.2.1.70), encoded by hemA [ECD_01185]. KEGG R04109; MetaNetX MNXR100294.
- L-Glutamate 1-semialdehyde ⇌ 5-Amino-4-oxopentanoate in the cytosol. Glutamate-1-semialdehyde aminotransferase (EC 5.4.3.8), encoded by hemL [ECD_00153]. Rhea 14265, 14267; KEGG R02272; MetaNetX MNXR99850.
- 2 5-Amino-4-oxopentanoate → 2 H2O + H+ + Porphobilinogen in the cytosol. Porphobilinogen synthase (EC 4.2.1.24), encoded by hemB [ECD_00319]. Rhea 24064, 24066; KEGG R00036; MetaNetX MNXR103095.
- H2O + 4 Porphobilinogen → Hydroxymethylbilane + 4 Ammonium in the cytosol. Hydroxymethylbilane synthase (EC 2.5.1.61, 4.3.1.8), encoded by hemC [ECD_03680]. Rhea 13187, 13186; KEGG R00084; MetaNetX MNXR100658.
- Hydroxymethylbilane → H2O + Uroporphyrinogen III in the cytosol. Uroporphyrinogen-III synthase (EC 4.2.1.75), encoded by hemD [ECD_03679]. Rhea 18966, 18968; KEGG R03165; MetaNetX MNXR105139.
- 2 S-Adenosyl-L-methionine + Uroporphyrinogen III → 2 S-Adenosyl-L-homocysteine + Dihydrosirohydrochlorin + H+ in the cytosol. Uroporphyrinogen methyltransferase (EC 2.1.1.107), encoded by hemX [ECD_03678] or cysG [ECD_03219]. Rhea 32462, 32461; KEGG R03194; MetaNetX MNXR105137.
- Dihydrosirohydrochlorin + Nicotinamide adenine dinucleotide → H+ + Nicotinamide adenine dinucleotide - reduced + Sirohydrochlorin in the cytosol. Sirohydrochlorin dehydrogenase (NAD) (EC 1.3.1.76), encoded by cysG [ECD_03219]. Rhea 15613, 15614; KEGG R03947; MetaNetX MNXR104373.
- Co2+ + Dihydrosirohydrochlorin → Cobalt-precorrin-2 + 2 H+ in the cytosol. Sirohydrochlorin cobaltochelatase (EC 4.99.1.3), encoded by cysG [ECD_03219]. Rhea 26269, 26270; MetaNetX MNXR97796.
- 4 H+ + Uroporphyrinogen III → 4 CO2 + Coproporphyrinogen III in the cytosol. Uroporphyrinogen decarboxylase (uroporphyrinogen III) (EC 4.1.1.37), encoded by hemE [ECD_03874]. Rhea 19868, 19865; KEGG R03197; MetaNetX MNXR105140.
- Coproporphyrinogen III + 2 H+ + O2 → 2 CO2 + 2 H2O + Protoporphyrinogen IX in the cytosol. Coproporphyrinogen oxidase (O2 required) (EC 1.3.3.3), encoded by hemF [ECD_02336]. Rhea 18257, 18258; KEGG R03220; MetaNetX MNXR96880.
- 1.5 O2 + Protoporphyrinogen IX → 3 H2O + Protoporphyrin in the cytosol. Protoporphyrinogen oxidase (aerobic) (EC 1.3.3.4), encoded by hemG [ECD_03741]. MetaNetX MNXR103128.
- 3 Fumarate + Protoporphyrinogen IX → Protoporphyrin + 3 Succinate in the cytosol. Protoporphyrinogen oxidase (anaerobic) (EC 1.3.3.4), encoded by hemG [ECD_03741]. MetaNetX MNXR103130.
- 2 S-Adenosyl-L-methionine + Coproporphyrinogen III → 2 CO2 + 2 5'-Deoxyadenosine + 2 L-Methionine + Protoporphyrinogen IX in the cytosol. Oxygen Independent coproporphyrinogen-III oxidase (EC 1.3.98.3, 1.3.99.22), encoded by hemN [ECD_03752]. Rhea 15425, 15427; KEGG R06895; MetaNetX MNXR96881.